Pathway: acetyl-CoA biosynthesis
Organism: Escherichia coli O157:H7

Class: Metabolic intermediate biosynthesis

Sub-pathway: acetyl-CoA from acetate
Step 1 of 2: Acetate kinase, gene ackA (Z3558), UniProt P0A6A5, EC 2.7.2.1
  acetate + ATP = acetyl phosphate + ADP [RHEA:11352]
  Cofactors: Mg(2+), Mn(2+)
  Location: Cytoplasm
  Function: Catalyzes the formation of acetyl phosphate from acetate and ATP. Can also catalyze the reverse reaction.
  Evidence for the pathway: by sequence model
